MNXR108563: chenodeoxycholoyltaurine amidohydrolase

Reaction: taurine (MNXM282) + chenodeoxycholate (MNXM727182) = taurochenodeoxycholate (MNXM731821) + H2O (WATER)
Mass and charge balanced.
Compounds:
- taurine (MNXM282; chebi:507393), C2H7NO3S, charge 0, SMILES [NH3+]CCS(=O)(=O)[O-]
- chenodeoxycholate (MNXM727182; chebi:36234), C24H39O4, charge -1, SMILES C[C@H](CCC(=O)[O-])[C@H]1CC[C@H]2[C@@H]3[C@H](O)C[C@@H]4C[C@H](O)CC[C@]4(C)[C@H]3CC[C@]12C
- taurochenodeoxycholate (MNXM731821; chebi:9407), C26H44NO6S, charge -1, SMILES C[C@H](CCC(=O)NCCS(=O)(=O)[O-])[C@H]1CC[C@H]2[C@@H]3[C@H](O)C[C@@H]4C[C@H](O)CC[C@]4(C)[C@H]3CC[C@]12C
- H2O (WATER; mnx:WATER), H2O, charge 0, SMILES [H]O[H]
EC numbers: 3.5.1.24 (choloylglycine hydrolase); 3.5.1.74 (chenodeoxycholoyltaurine hydrolase)

The same reaction in each source database:
- KEGG R03977 (chenodeoxycholoyltaurine amidohydrolase): Taurochenodeoxycholate + H2O <=> Chenodeoxycholate + Taurine
- MetaCyc CHENODEOXYCHOLOYLTAURINE-HYDROLASE-RXN: taurochenodeoxycholate + H2O => chenodeoxycholate + taurine
- Rhea 16309: taurochenodeoxycholate + H2O = chenodeoxycholate + taurine
- ModelSEED rxn02796 (chenodeoxycholoyltaurine amidohydrolase; R03977; chenodeoxycholoyltaurine hydrolase): H2O + Taurochenodeoxycholate = Taurine + Chenodiol
- VMH DCHOLTRNAH: Water + taurochenodeoxycholate => h + Taurine + chenodeoxycholate
- VMH TCDCHOLBHSe: Water + taurochenodeoxycholate => h + chenodeoxycholate + Taurine
- VMH TCDCHOLBHSepp: Water + taurochenodeoxycholate => h + chenodeoxycholate + Taurine
